Reaction: UDPglucuronate + 2-Hydroxyestrone <-> UDP + 2-Hydroxyestrone O-glucuronide (SABIO-RK)

Homo sapiens: glucuronosyltransferase (EC 2.4.1.17), UGT2B7 (P16662). Source: Glucuronidation of catechol estrogens by expressed human UDP-glucuronosyltransferases (UGTs) 1A1, 1A3, and 2B7 (PMID 9848110).
  - 2-Hydroxyestrone + UDPglucuronate => 2-Hydroxyestrone O-glucuronide + UDP; tissue liver; recombinant; pH 7.4, 37 °C; concentration(UDPglucuronate) 0.002 M, Km(2-Hydroxyestrone) 6e-06 M, Vmax 1.833e-10 mol s^-1 g^-1, concentration(2-Hydroxyestrone) 5e-08 to 0.0002 M
  - 2-Hydroxyestrone + UDPglucuronate => UDP + 2-Hydroxyestrone O-glucuronide; tissue liver; recombinant; pH 7.4, 37 °C; concentration(UDPglucuronate) 0.002 M, concentration(2-Hydroxyestrone) 5e-08 to 0.0002 M, Vmax 2e-10 mol s^-1 g^-1, Km(2-Hydroxyestrone) 6e-06 M
Homo sapiens: glucuronosyltransferase (EC 2.4.1.17), UGT1A1 (P22309). Source: Glucuronidation of catechol estrogens by expressed human UDP-glucuronosyltransferases (UGTs) 1A1, 1A3, and 2B7 (PMID 9848110).
  - UDPglucuronate + 2-Hydroxyestrone => 2-Hydroxyestrone O-glucuronide + UDP; tissue liver; recombinant; pH 7.4, 37 °C; Vmax 8.217e-09 mol s^-1 g^-1, concentration(UDPglucuronate) 0.002 M, concentration(2-Hydroxyestrone) 5e-08 to 0.0002 M, Km(2-Hydroxyestrone) 2.6e-05 M
  - UDPglucuronate + 2-Hydroxyestrone => UDP + 2-Hydroxyestrone O-glucuronide; tissue liver; recombinant; pH 7.4, 37 °C; Km(2-Hydroxyestrone) 2.3e-05 M, concentration(2-Hydroxyestrone) 5e-08 to 0.0002 M, concentration(UDPglucuronate) 0.002 M, Vmax 9.267e-09 mol s^-1 g^-1
  - UDPglucuronate + 2-Hydroxyestrone => UDP + 2-Hydroxyestrone O-glucuronide; tissue liver; inhibited by Flunitrazepam; rate law Competitive inhibition; recombinant; pH 7.4, 37 °C; concentration(Flunitrazepam) 0 to 0.0002 M, Ki(Flunitrazepam) 0.000808 M
Homo sapiens: glucuronosyltransferase (EC 2.4.1.17), UGT1A3 (P35503). Source: Glucuronidation of catechol estrogens by expressed human UDP-glucuronosyltransferases (UGTs) 1A1, 1A3, and 2B7 (PMID 9848110).
  - UDPglucuronate + 2-Hydroxyestrone => 2-Hydroxyestrone O-glucuronide + UDP; tissue liver; recombinant; pH 7.4, 37 °C; concentration(UDPglucuronate) 0.002 M, Vmax 4.933e-09 mol s^-1 g^-1, concentration(2-Hydroxyestrone) 5e-08 to 0.0002 M, Km(2-Hydroxyestrone) 2.4e-05 M
  - 2-Hydroxyestrone + UDPglucuronate => 2-Hydroxyestrone O-glucuronide + UDP; tissue liver; recombinant; pH 7.4, 37 °C; concentration(UDPglucuronate) 0.002 M, concentration(2-Hydroxyestrone) 5e-08 to 0.0002 M, Km(2-Hydroxyestrone) 1.7e-05 M, Vmax 3.117e-09 mol s^-1 g^-1
  - UDPglucuronate + 2-Hydroxyestrone => UDP + 2-Hydroxyestrone O-glucuronide; tissue liver; inhibited by Flunitrazepam; rate law Competitive inhibition; recombinant; pH 7.4, 37 °C; Ki(Flunitrazepam) 2.2e-05 M, concentration(Flunitrazepam) 0 to 0.0002 M